Pathway figure: Immune Cells and Receptors in Cancer Treatment: An Immunotherapeutic Approach
Paper: Role of Immune Cells and Receptors in Cancer Treatment: An Immunotherapeutic Approach. Anirban Goutam Mukherjee, et al. Vaccines (Basel). 2022 Sep;10(9):1493. PMC9502517, F2
Text mining of the figure suggests these Homo sapiens genes: FAS, FADD, CASP8, CASP3

Caption: The mechanistic role of activated NK cells in cancer cell apoptosisincludes the activation of the Fas-mediated signaling pathway, inhibition of angiogenesis, high expression of CD16 cytokines, and transformation of NK cells to lymphokine-activated cells.
